Compound: Phlorisobutyrophenone
KEGG compound C07351
Also called: 2-Methyl-1-(2,4,6-trihydroxyphenyl)-1-propanone

## Properties
  Formula: C10H12O4
  Exact mass: 196.0736
  Mol weight: 196.20

## Reactions
  2-Methylpropanoyl-CoA + 3 Malonyl-CoA <=> 4 CoA + 3 CO2 + Phlorisobutyrophenone (R11584, EC 2.3.1.156)

## Cross-references
  PubChem: 9558
  ChEBI: 133419
